Taurine and hypotaurine metabolism in Homo sapiens
Subsystem of Recon3D, a genome-scale metabolic model of Homo sapiens, version 3.01. It holds 8 reactions and 6 genes.

1. Cysteine Oxidase, EC 1.13.11.20
   Oxygen + L-Cysteine => 2 H+ + 3-Sulfino-L-Alanine  (cytosol)
   Genes: CDO1
   Evidence: PMID 14514920

2. 3-Sulfino-L-Alanine Carboxy-Lyase, EC 4.1.1.15
   2 H+ + 3-Sulfino-L-Alanine => CO2 + Hypotaurine  (cytosol)
   Genes: CSAD or GAD1 or GAD2 or GAD1

3. Hypotaurine Oxidase
   Oxygen + 2 Hypotaurine => 2 Taurine  (cytosol)
   Evidence: PMID 15189131
   Note: SAB mechanism follows uncertain information in PMID 15189131

4. Taurine Transport (Sodium Symport) (Cytosol to Peroxisome)
   Sodium [cytosol] + Taurine [cytosol] <=> Taurine [peroxisome] + Sodium [peroxisome]
   Genes: SLC6A6
   Evidence: PMID 8010975

5. Hypotaurine:NAD+ Oxidoreductase, EC 1.8.1.3
   H2O + NAD+ + Hypotaurine <=> H+ + NADH + Taurine  (cytosol)
   Evidence: PMID 13979247, 16680556, 7295801

6. Cysteinesulfinic Acid Oxidase, EC 4.1.1.15
   Oxygen + 2 H+ + 2 3-Sulfino-L-Alanine => 2 L-Cysteic Acid  (cytosol)
   Note: as described in Bender (Nutritional biochmeistry of the vitamins, 2nd edition)  MM

7. 3-Sulfoalanine Carboxy-Lyase, EC 4.1.1.15
   H+ + L-Cysteic Acid => CO2 + Taurine  (cytosol)
   Genes: CSAD or GAD1 or GAD2 or GAD1

8. Cysteamine:Oxygen Oxidoreductase, EC 1.13.11.19
   Oxygen + Cysteamine => H+ + Hypotaurine  (cytosol)
   Genes: ADO
   Evidence: PMID 17153586, 17581819, 3657558